PRP21 (SGD:S000003739)
GO-CAM causal activity model. Organism: Saccharomyces cerevisiae S288C.

Annotated activities:
- PRP21 has RNA binding [direct assay: PMID 8065365]
- PRP21 acts in mRNA splicing, via spliceosome [direct assay: PMID 8969185]
Other statements:
- PRP21 (part of U2 snRNP) [author statement supported by traceable reference: PMID 11804584]
- PRP21 (part of U2-type prespliceosome) [direct assay: PMID 16618970]